Pathway figure: Mammalian NAD+ salvage pathway
Paper: The Secret Life of NAD+: An Old Metabolite Controlling New Metabolic Signaling Pathways. Riekelt H. Houtkooper, et al. Endocr Rev. 2010 Apr;31(2):194-223. PMC2852209, F2

Caption: Mammalian NAD+ salvage pathway. NAD+ is synthesized in the NAD+ salvage pathway from its precursors NA, NAM, or NR. The initial step in NAD+synthesis from NA, the so-called Preiss-Handler pathway, is catalyzed by NAPT and results in the formation of NAMN, which can also be derived from de novo NAD+ biosynthesis. In an identical reaction, but catalyzed by a different enzyme, NAM is converted by NAMPT forming NMN, which is also the product of phosphorylation of NR by NRK. The subsequent conversion of both NAMN and NMN is catalyzed by the same enzyme, i.e., NMNAT. In the case of NAMN, this reaction is followed by amidation, finally producing NAD+. NADS, NAD synthase.
